MNXR190448: 3'-nucleotidase (UMP) (periplasm)

Reaction: 3'-UMP (MNXM1102189) + H2O (WATER) = uridine (MNXM1103104) + phosphate (MNXM9)
Mass and charge balanced.
Compounds:
- 3'-UMP (MNXM1102189; chebi:60784), C9H11N2O9P, charge -2, SMILES O=C1C=CN([C@@H]2O[C@H](CO)[C@@H](OP(=O)([O-])[O-])[C@H]2O)C(=O)N1
- H2O (WATER; mnx:WATER), H2O, charge 0, SMILES [H]O[H]
- uridine (MNXM1103104; chebi:16704), C9H12N2O6, charge 0, SMILES O=C1C=CN([C@@H]2O[C@H](CO)[C@@H](O)[C@H]2O)C(=O)N1
- phosphate (MNXM9; chebi:43474), HO4P, charge -2, SMILES [H]OP(=O)([O-])[O-]
EC numbers: 3.1.3.2 (acid phosphatase); 3.1.3.31 (Deleted entry); 3.1.3.6 (3'-nucleotidase)

The same reaction in each source database:
- BiGG 3NTD2pp (3'-nucleotidase (UMP) (periplasm)): Phosphate + Uridine = 3  UMP C9H11N2O9P + H2O H2O
- BiGG 3NUCLE2 (3 nucleotidase 3 UMP): Phosphate + Uridine = H2O H2O + 3  UMP C9H11N2O9P
- KEGG R01877 (uridine 3'-monophosphate phosphohydrolase): 3'-UMP + H2O <=> Uridine + Orthophosphate
- MetaCyc RXN-14115: uridine 3'-monophosphate + H2O => uridine + phosphate
- Rhea 27890: 3'-UMP + H2O = uridine + phosphate
- SABIO-RK 487: H2O + Uridine 3'-phosphate = Phosphate + Uridine
- ModelSEED rxn01367 (Uridine 3'-monophosphate phosphohydrolase; 3'-nucleotidase (3'-UMP); 3'-nucleotidase (UMP); R01877): H2O + 3'-UMP = Phosphate + Uridine
- ModelSEED rxn17767 (3'-nucleotidase (UMP) (periplasm); 3'-nucleotidase (3'-UMP); 3'-nucleotidase (UMP); 3NTD2pp; Uridine 3'-monophosphate phosphohydrolase): H2O + 3'-UMP = Phosphate + Uridine
